# mmu-miR-194-5p

Organism: Mus musculus
Source: miRTarBase
Content: experimentally tested microRNA to target interactions; genes are those of the organism named

Repressed targets with strong evidence (4):
- Fzd6 (frizzled class receptor 6): Luciferase reporter assay, Microarray, Northern blot, qRT-PCR; PMID 21887698
- Foxa1 (forkhead box A1): Luciferase reporter assay, Western blotting, qRT-PCR; PMID 33479193
- Chd1 (chromodomain helicase DNA binding protein 1): Luciferase reporter assay, Microarray, qRT-PCR; PMID 28217257
- Tcf7l2 (transcription factor 7 like 2, T cell specific, HMG box): Luciferase reporter assay, Western blotting, qRT-PCR; PMID 33479193

Weak evidence from HITS-CLIP, PMID 21258322 (8):
- Nufip2 (nuclear FMR1 interacting protein 2)
- Slc6a17 (solute carrier family 6 (neurotransmitter transporter), member 17)
- Clptm1 (cleft lip and palate associated transmembrane protein 1)
- Chrna1 (cholinergic receptor nicotinic alpha 1 subunit)
- Scg2 (secretogranin II)
- Gabpb2 (GA repeat binding protein, beta 2)
- Kynu (kynureninase)
- Stxbp5l (syntaxin binding protein 5-like)

Weak evidence from HITS-CLIP, PMID 23142080 (4):
Exoc8 Mphosph9 Set Tmem41b

Weak evidence from HITS-CLIP, PMID 23597149 (3):
- Abcc9 (ATP-binding cassette, sub-family C member 9)
- Arl6ip6 (ADP-ribosylation factor-like 6 interacting protein 6)
- Rictor (RPTOR independent companion of MTOR, complex 2)

Weak evidence from HITS-CLIP, PMID 25083871 (10):
Ccdc85a, Eif2ak2, Flnb, Mill1, Pgm3, Plxna4, Rnf6, Slc24a2, Tagap1, Tdrd1
